One subsystem of iAF1260b, a genome-scale metabolic model of Escherichia coli str. K-12 substr. MG1655: 182 reactions and 161 genes.
The model file names no subsystems; reactions are grouped by the subsystem or pathway that their identifiers have in BiGG, VMH, KEGG or MetaCyc, so a group may be only a fragment of its pathway.

- 2-Dehydro-D-gluconate + H+ + Nicotinamide adenine dinucleotide - reduced → D-Gluconate + Nicotinamide adenine dinucleotide in the cytosol. 2-dehydro-D-gluconate reductase (NADH), encoded by ghrB [b3553].
- 5-Dehydro-D-gluconate + H+ + Nicotinamide adenine dinucleotide phosphate - reduced ⇌ D-Gluconate + Nicotinamide adenine dinucleotide phosphate in the cytosol. 5-dehydro-D-gluconate reductase (EC 1.1.1.69), encoded by idnO [b4266].
- ATP + D-Gluconate → 6-Phospho-D-gluconate + ADP + H+ in the cytosol. Gluconokinase (EC 2.7.1.12), encoded by idnK [b4268] or gntK [b3437].
- 2-Dehydro-D-gluconate + H+ + Nicotinamide adenine dinucleotide phosphate - reduced → D-Gluconate + Nicotinamide adenine dinucleotide phosphate in the cytosol. 2-dehydro-D-gluconate reductase (NADPH) (EC 1.1.1.215), encoded by ghrB [b3553].
- 3-hydroxycinnamic acid + H+ + Nicotinamide adenine dinucleotide - reduced + O2 → 2,3-dihydroxicinnamic acid + H2O + Nicotinamide adenine dinucleotide in the cytosol. 3-hydroxycinnamate hydroxylase (EC 1.14.13.127), encoded by mhpA [b0347].
- 2,3-dihydroxicinnamic acid + O2 → H+ + 2-hydroxy-6-ketononatrienedioate in the cytosol. 2,3-dihydroxycinnamate 1,2-dioxygenase (EC 1.13.11.16), encoded by mhpB [b0348].
- H2O + 2-hydroxy-6-ketononatrienedioate → Fumarate + H+ + 2-Oxopent-4-enoate in the cytosol. 2-hydroxy-6-ketononotrienedioate hydrolase (EC 3.7.1.14), encoded by mhpC [b0349].
- H2O + 2-Oxopent-4-enoate → 4-Hydroxy-2-oxopentanoate in the cytosol. 2-oxopent-4-enoate hydratase (EC 4.2.1.80), encoded by mhpD [b0350].
- 4-Hydroxy-2-oxopentanoate → Acetaldehyde + Pyruvate in the cytosol. 4-hydroxy-2-oxopentanoate aldolase (EC 4.1.3.39, 4.1.2.n4), encoded by mhpE [b0352].
- Acetaldehyde + H2O + Nicotinamide adenine dinucleotide → Acetate + 2 H+ + Nicotinamide adenine dinucleotide - reduced in the cytosol. Aldehyde dehydrogenase (acetaldehyde, NAD) (EC 1.2.1.3, 1.2.1.5), encoded by puuC [b1300].
- Acetaldehyde + H2O + Nicotinamide adenine dinucleotide phosphate → Acetate + 2 H+ + Nicotinamide adenine dinucleotide phosphate - reduced in the cytosol. Aldehyde dehydrogenase (acetaldehyde, NADP) (EC 1.2.1.4, 1.2.1.-, 1.2.1.5), encoded by aldB [b3588].
- 2-Dehydro-3-deoxy-D-galactonate 6-phosphate ⇌ Glyceraldehyde 3-phosphate + Pyruvate in the cytosol. 2-dehydro-3-deoxy-6-phosphogalactonate aldolase (EC 4.1.2.21, 4.1.2.55), encoded by dgoA [b4477].
- D-Tagatose 1,6-biphosphate ⇌ Dihydroxyacetone phosphate + Glyceraldehyde 3-phosphate in the cytosol. Tagatose-bisphosphate aldolase (EC 4.1.2.40), encoded by (gatY [b2096] and gatZ [b2095]) or (kbaZ [b3132] and kbaY [b3137]).
- L-Fuculose 1-phosphate ⇌ Dihydroxyacetone phosphate + L-Lactaldehyde in the cytosol. L-fuculose 1-phosphate aldolase (EC 4.1.2.17), encoded by ygbL [b2738] or fucA [b2800].
- Glycerol 3-phosphate + Nicotinamide adenine dinucleotide phosphate ⇌ Dihydroxyacetone phosphate + H+ + Nicotinamide adenine dinucleotide phosphate - reduced in the cytosol. Glycerol-3-phosphate dehydrogenase (NADP) (EC 1.1.1.94), encoded by gpsA [b3608].
- L-Rhamnulose 1-phosphate ⇌ Dihydroxyacetone phosphate + L-Lactaldehyde in the cytosol. Rhamnulose-1-phosphate aldolase (EC 4.1.2.19), encoded by rhaD [b3902].
- H2O + L-Lactaldehyde + Nicotinamide adenine dinucleotide → 2 H+ + L-Lactate + Nicotinamide adenine dinucleotide - reduced in the cytosol. Lactaldehyde dehydrogenase (EC 1.2.1.22), encoded by aldA [b1415].
- H+ + L-Lactaldehyde + Nicotinamide adenine dinucleotide - reduced ⇌ (S)-Propane-1,2-diol + Nicotinamide adenine dinucleotide in the cytosol. Lacaldehyde reductase (S-propane-1,2-diol forming) (EC 1.1.1.77), encoded by fucO [b2799].
- Methylisocitrate ⇌ Pyruvate + Succinate in the cytosol. Methylisocitrate lyase (EC 4.1.3.30), encoded by prpB [b0331].
- Propanoyl-CoA + Succinate → Propionate (n-C3:0) + Succinyl-CoA in the cytosol. Propanoyl-CoA: succinate CoA-transferase (EC 2.8.3.1), encoded by scpC [b2920].
- ATP + Coenzyme A + Propionate (n-C3:0) → ADP + Phosphate + Propanoyl-CoA in the cytosol. Acetate-CoA ligase (ADP-forming) (EC 6.2.1.13), encoded by prpE [b0335].
- Phosphate + Propanoyl-CoA → Coenzyme A + Propanoyl phosphate in the cytosol. Phosphate acetyltransferase (EC 2.3.1.8, 2.3.1.222), encoded by pta [b2297].
- ADP + Propanoyl phosphate ⇌ ATP + Propionate (n-C3:0) in the cytosol. Propionate kinase (EC 2.7.2.15), encoded by tdcD [b3115].
- H2O + Oxaloacetate + Propanoyl-CoA → 2-Methylcitrate + Coenzyme A + H+ in the cytosol. 2-methylcitrate synthase (EC 2.3.3.5), encoded by prpC [b0333].
- 2-Methylcitrate → Cis-2-Methylaconitate + H2O in the cytosol. 2-methylcitrate dehydratase (EC 4.2.1.79), encoded by prpD [b0334].
- Cis-2-Methylaconitate + H2O → Methylisocitrate in the cytosol. 2-methylisocitrate dehydratase (EC 4.2.1.99), encoded by acnB [b0118].
- Succinyl-CoA → (R)-Methylmalonyl-CoA in the cytosol. Methylmalonyl-CoA mutase (EC 5.4.99.2), encoded by scpA [b2917].
- (R)-Methylmalonyl-CoA ⇌ (S)-Methylmalonyl-CoA in the cytosol. Methylmalonyl-CoA epimerase (EC 5.1.99.1), no gene assigned.
- H+ + (S)-Methylmalonyl-CoA → CO2 + Propanoyl-CoA in the cytosol. Methylmalonyl-CoA decarboxylase (EC 4.1.1.9, 4.1.1.41), encoded by scpB [b2919].
- 3-(3-hydroxy-phenyl)propionate + H+ + Nicotinamide adenine dinucleotide - reduced + O2 → 3-(2,3-Dihydroxyphenyl)propanoate + H2O + Nicotinamide adenine dinucleotide in the cytosol. 3-(3-hydroxy-phenyl)propionate hydroxylase (EC 1.14.13.127), encoded by mhpA [b0347].
- 3-(2,3-Dihydroxyphenyl)propanoate + O2 → H+ + 2-Hydroxy-6-oxonona-2,4-diene-1,9-dioate in the cytosol. 2,3-dihydroxypheylpropionate 1,2-dioxygenase (EC 1.13.11.16), encoded by mhpB [b0348].
- H2O + 2-Hydroxy-6-oxonona-2,4-diene-1,9-dioate → H+ + 2-Oxopent-4-enoate + Succinate in the cytosol. 2-hydroxy-6-ketonona-2,4-dienedioic acid hydrolase (EC 3.7.1.14), encoded by mhpC [b0349].
- D-Ribulose 5-phosphate ⇌ D-Arabinose 5-phosphate in the cytosol. Arabinose-5-phosphate isomerase (EC 5.3.1.13), encoded by gutQ [b2708] or kdsD [b3197].
- 1,4-alpha-D-glucan → Maltohexaose in the cytosol. Alpha-amylase, encoded by amyA [b1927].
- Maltose + Maltohexaose → D-Glucose + Maltoheptaose in the cytosol. Amylomaltase (maltohexaose) (EC 2.4.1.25), encoded by malQ [b3416].
- Acetyl-CoA + D-Glucose ⇌ 6-Acetyl-D-glucose + Coenzyme A in the cytosol. D-glucose O-acetyltransferase (EC 2.3.1.79), encoded by maa [b0459].
- D-Glucose ⇌ D-Fructose in the cytosol. Xylose isomerase (EC 5.3.1.5), encoded by xylA [b3565].
- ATP + D-Fructose → ADP + D-Fructose 6-phosphate + H+ in the cytosol. Hexokinase (D-fructose:ATP) (EC 2.7.1.1, 2.7.1.4), encoded by mak [b0394].
- Allulose 6-phosphate ⇌ D-Fructose 6-phosphate in the cytosol. Allulose 6-phosphate epimerase (EC 5.1.3.-), encoded by alsE [b4085].
- D-Fructose 6-phosphate + H2O → D-Fructose + Phosphate in the cytosol. D-fructose 6-phosphate phosphatase, encoded by ybiV [b0822].
- D-Mannitol 1-phosphate + Nicotinamide adenine dinucleotide ⇌ D-Fructose 6-phosphate + H+ + Nicotinamide adenine dinucleotide - reduced in the cytosol. Mannitol-1-phosphate 5-dehydrogenase (EC 1.1.1.17), encoded by mtlD [b3600].
- D-Mannose 6-phosphate ⇌ D-Fructose 6-phosphate in the cytosol. Mannose-6-phosphate isomerase (EC 5.3.1.8), encoded by manA [b1613].
- Nicotinamide adenine dinucleotide + D-Sorbitol 6-phosphate ⇌ D-Fructose 6-phosphate + H+ + Nicotinamide adenine dinucleotide - reduced in the cytosol. Sorbitol-6-phosphate dehydrogenase (EC 1.1.1.140), encoded by srlD [b2705].
- H2O + Maltoheptaose → D-Glucose + Maltohexaose in the cytosol. Maltodextrin glucosidase (maltoheptaose) (EC 3.2.1.20), encoded by malZ [b0403].
- H2O + Maltohexaose → D-Glucose + Maltopentaose in the cytosol. Maltodextrin glucosidase (maltohexaose) (EC 3.2.1.20), encoded by malZ [b0403].
- Maltose + Maltopentaose → D-Glucose + Maltohexaose in the cytosol. Amylomaltase (maltopentaose) (EC 2.4.1.25), encoded by malQ [b3416].
- Maltohexaose + Phosphate ⇌ D-Glucose 1-phosphate + Maltopentaose in the cytosol. Maltodextrin phosphorylase (maltohexaose) (EC 2.4.1.1), encoded by malP [b3417].
- Maltopentaose + Phosphate ⇌ D-Glucose 1-phosphate + Maltotetraose in the cytosol. Maltodextrin phosphorylase (maltopentaose) (EC 2.4.1.1), encoded by malP [b3417].
- Maltoheptaose + Phosphate ⇌ D-Glucose 1-phosphate + Maltohexaose in the cytosol. Maltodextrin phosphorylase (maltoheptaose) (EC 2.4.1.1), encoded by malP [b3417].
- D-Glucose 1-phosphate ⇌ D-Glucose 6-phosphate in the cytosol. Phosphoglucomutase (EC 5.4.2.2, 5.4.2.8, 5.4.2.5), encoded by pgm [b0688] or yqaB [b2690].
- Fructoselysine Phosphate + H2O ⇌ D-Glucose 6-phosphate + L-Lysine in the cytosol. Fructoselysine phosphate deglycase, encoded by frlB [b3371].
- D-Glucose 6-phosphate + UDPglucose → H+ + Alpha,alpha'-Trehalose 6-phosphate + UDP in the cytosol. Alpha,alpha-trehalose-phosphate synthase (UDP-forming) (EC 2.4.1.15), encoded by otsA [b1896].
- H2O + Alpha,alpha'-Trehalose 6-phosphate → Phosphate + Trehalose in the cytosol. Trehalose-phosphatase (EC 3.1.3.12), encoded by otsB [b1897].
- H2O + Trehalose → 2 D-Glucose in the cytosol. Alpha,alpha-trehalase (EC 3.2.1.28), encoded by treF [b3519].
- H2O + Alpha,alpha'-Trehalose 6-phosphate → D-Glucose 6-phosphate + D-Glucose in the cytosol. Trehalose-6-phosphate hydrolase (EC 3.2.1.93, 3.2.1.122), encoded by treC [b4239].
- Alpha-D-Galactose 1-phosphate + UDPglucose ⇌ D-Glucose 1-phosphate + UDPgalactose in the cytosol. UDPglucose--hexose-1-phosphate uridylyltransferase (EC 2.7.7.12), encoded by galT [b0758].
- UDPglucose ⇌ UDPgalactose in the cytosol. UDPglucose 4-epimerase (EC 5.1.3.2), encoded by galE [b0759].
- Maltose + Maltotetraose → D-Glucose + Maltopentaose in the cytosol. Amylomaltase (maltotetraose) (EC 2.4.1.25), encoded by malQ [b3416].
- H2O + Maltopentaose → D-Glucose + Maltotetraose in the cytosol. Maltodextrin glucosidase (maltopentaose) (EC 3.2.1.20, 3.2.1.74), encoded by malZ [b0403].
- H2O + Maltotetraose → D-Glucose + Maltotriose in the cytosol. Maltodextrin glucosidase (maltotetraose), encoded by malZ [b0403].
- Maltose + Maltotriose → D-Glucose + Maltotetraose in the cytosol. Amylomaltase (maltotriose) (EC 2.4.1.25), encoded by malQ [b3416].
- H2O + Maltotriose → D-Glucose + Maltose in the cytosol. Maltodextrin glucosidase (maltotriose) (EC 3.2.1.20), encoded by malZ [b0403].
- Acetyl-CoA + Maltose ⇌ Acetyl-maltose + Coenzyme A in the cytosol. Maltose O-acetyltransferase (EC 2.3.1.79), encoded by maa [b0459].
- 1,4-alpha-D-glucan → Maltohexaose in the periplasm. Alpha-amylase (periplasm), encoded by malS [b3571].
- Arbutin 6-phosphate + H2O → D-Glucose 6-phosphate + Hydroquinone in the cytosol. Arbutin 6-phosphate glucohydrolase (EC 3.2.1.86), encoded by bglA [b2901].
- Acetoacetate + Acetyl-CoA → Acetoacetyl-CoA + Acetate in the cytosol. Acetyl-CoA:acetoacetyl-CoA transferase (EC 2.8.3.9, 2.8.3.8), encoded by atoA [b2222] and atoD [b2221].
- N-acetylmuramate 6-phosphate + H2O → N-Acetyl-D-glucosamine 6-phosphate + D-Lactate in the cytosol. N-acetylmuramate 6-phosphate hydrolase (EC 4.2.1.126), no gene assigned.
- N-Acetyl-D-glucosamine 6-phosphate + H2O → Acetate + D-Glucosamine 6-phosphate in the cytosol. N-acetylglucosamine-6-phosphate deacetylase (EC 3.5.1.25), encoded by nagA [b0677].
- D-Glucosamine 6-phosphate + H2O → D-Fructose 6-phosphate + Ammonium in the cytosol. Glucosamine-6-phosphate deaminase (EC 3.5.99.6), encoded by nagB [b0678].
- N-Acetyl-D-mannosamine 6-phosphate ⇌ N-Acetyl-D-glucosamine 6-phosphate in the cytosol. N-acetylmannosamine 6-phosphate epimerase (EC 5.1.3.9), encoded by nanE [b3223].
- D-Glyceraldehyde + H+ + Nicotinamide adenine dinucleotide - reduced ⇌ Glycerol + Nicotinamide adenine dinucleotide in the cytosol. Alcohol dehydrogenase (glycerol) (EC 1.1.1.72, 1.1.1.21), encoded by frmA [b0356].
- Glycerol + Nicotinamide adenine dinucleotide → Dihydroxyacetone + H+ + Nicotinamide adenine dinucleotide - reduced in the cytosol. Glycerol dehydrogenase (EC 1.1.1.6), encoded by gldA [b3945].
- Dihydroxyacetone + Phosphoenolpyruvate → Dihydroxyacetone phosphate + Pyruvate in the cytosol. Dihydroxyacetone phosphotransferase (EC 2.7.1.121), encoded by dhaL [b1199] and dhaM [b1198] and ptsH [b2415] and ptsI [b2416] and dhaK [b1200].
- ATP + Glycerol → ADP + Glycerol 3-phosphate + H+ in the cytosol. Glycerol kinase (EC 2.7.1.30), encoded by glpK [b3926].
- Glycerol 3-phosphate + H2O → Glycerol + Phosphate in the cytosol. Glycerol-3-phosphatase (EC 3.1.3.2, 3.1.3.21), encoded by ybiV [b0822].
- H2O + Nicotinamide adenine dinucleotide + Phenylacetaldehyde → 2 H+ + Nicotinamide adenine dinucleotide - reduced + Phenylacetic acid in the cytosol. Aldehyde dehydrogenase (phenylacetaldehyde, NAD) (EC 1.2.1.5, 1.2.1.39), encoded by feaB [b1385].
- ATP + Coenzyme A + Phenylacetic acid → AMP + Phenylacetyl-CoA + Diphosphate in the cytosol. Phenylacetate-CoA ligase (EC 6.2.1.30), encoded by paaK [b1398].
- H2O + Nicotinamide adenine dinucleotide phosphate + Propanal → 2 H+ + Nicotinamide adenine dinucleotide phosphate - reduced + Propionate (n-C3:0) in the cytosol. Aldehyde dehydrogenase (propanal, NADP), encoded by aldB [b3588].
- L-Arabinose ⇌ L-Ribulose in the cytosol. L-arabinose isomerase (EC 5.3.1.4, 5.3.1.5), encoded by araA [b0062].
- ATP + L-Ribulose → ADP + H+ + L-Ribulose 5-phosphate in the cytosol. L-ribulokinase (L-ribulose) (EC 2.7.1.16), encoded by araB [b0063].
- L-Ribulose 5-phosphate ⇌ D-Xylulose 5-phosphate in the cytosol. L-ribulose-phosphate 4-epimerase (EC 5.1.3.4), encoded by araD [b0061] or ulaF [b4198] or sgbE [b3583].
- Butanal + H2O + Nicotinamide adenine dinucleotide → Butyrate (n-C4:0) + 2 H+ + Nicotinamide adenine dinucleotide - reduced in the cytosol. Aldehyde dehydrogenase (butanal, NAD), no gene assigned.
- Acetyl-CoA + Butyrate (n-C4:0) → Acetate + Butanoyl-CoA in the cytosol. Acetyl-CoA:butyrate-CoA transferase (EC 2.8.3.8), encoded by atoD [b2221] and atoA [b2222].
- D-Allose + ATP → ADP + D-Allose 6-phosphate + H+ in the cytosol. Allose kinase (EC 2.7.1.55), encoded by alsK [b4084].
- D-Allose 6-phosphate ⇌ Allulose 6-phosphate in the cytosol. Allose 6-phosphate isomerase (EC 5.3.1.6), encoded by rpiB [b4090].
- Allantoate + 2 H2O + 2 H+ → CO2 + 2 Ammonium + (-)-Ureidoglycolate in the cytosol. Allantoate amidohydrolase (EC 3.5.3.9), encoded by allC [b0516].
- Nicotinamide adenine dinucleotide + (-)-Ureidoglycolate → H+ + Nicotinamide adenine dinucleotide - reduced + Oxalureate in the cytosol. Ureidoglycolate dehydrogenase (EC 1.1.1.154, 1.1.1.350), encoded by allD [b0517].
- N-Acetylneuraminate → N-Acetyl-D-mannosamine + Pyruvate in the cytosol. N-Acetylneuraminate lyase (EC 4.1.3.3), encoded by nanA [b3225].
- N-Acetyl-D-mannosamine + ATP → N-Acetyl-D-mannosamine 6-phosphate + ADP + H+ in the cytosol. N-acetyl-D-mannosamine kinase (EC 2.7.1.60), encoded by nanK [b3222].
- D-Altronate → 2-Dehydro-3-deoxy-D-gluconate + H2O in the cytosol. Altronate hydrolase (EC 4.2.1.7), encoded by uxaA [b3091].
- 2-Dehydro-3-deoxy-D-gluconate + ATP → 2-Dehydro-3-deoxy-D-gluconate 6-phosphate + ADP + H+ in the cytosol. 2-dehydro-3-deoxygluconokinase (EC 2.7.1.45, 2.7.1.178), encoded by kdgK [b3526].
- L-ascorbate-6-phosphate + H2O → 3-keto-L-gulonate-6-phosphate + H+ in the cytosol. L-ascorbate 6-phosphate lactonase (EC 3.1.1.-), encoded by ulaG [b4192].
- 3-keto-L-gulonate-6-phosphate + H+ → CO2 + L-Xylulose 5-phosphate in the cytosol. 3-keto-L-gulonate 6-phosphate decarboxylase (EC 4.1.1.85), encoded by ulaD [b4196] or sgbH [b3581].
- L-Xylulose 5-phosphate → L-Ribulose 5-phosphate in the cytosol. L-xylulose 5-phosphate 3-epimerase (EC 5.-.-.-, 5.1.3.22), encoded by ulaE [b4197].
- Trans-Cinnamate + H+ + Nicotinamide adenine dinucleotide - reduced + O2 → Cis-3-(3-carboxyethenyl)-3,5-cyclohexadiene-1,2-diol + Nicotinamide adenine dinucleotide in the cytosol. Cinnamate dioxygenase (EC 1.14.12.19), encoded by hcaC [b2540] and hcaF [b2539] and hcaE [b2538] and hcaD [b2542].
- Cis-3-(3-carboxyethenyl)-3,5-cyclohexadiene-1,2-diol + Nicotinamide adenine dinucleotide → 2,3-dihydroxicinnamic acid + H+ + Nicotinamide adenine dinucleotide - reduced in the cytosol. 2,3-dihydroxycinnamate dehydrogenase (EC 1.3.1.87), encoded by hcaB [b2541].
- 2,3-diaminopropionate + H2O → 2 Ammonium + Pyruvate in the cytosol. 2,3-diaminopropionate amonnia lyase (EC 4.3.1.15), encoded by ygeX [b2871].
- Cytidine + H2O → Cytosine + D-Ribose in the cytosol. Cytidine hydrolase (EC 3.2.2.3, 3.2.2.8), encoded by rihA [b0651] or rihC [b0030] or rihB [b2162].
- ATP + D-Ribose → ADP + H+ + Alpha-D-Ribose 5-phosphate in the cytosol. Ribokinase (EC 2.7.1.15), encoded by rbsK [b3752].
- Alpha-D-Ribose 1-phosphate ⇌ Alpha-D-Ribose 5-phosphate in the cytosol. Phosphopentomutase (EC 5.4.2.7, 5.4.2.2), encoded by deoB [b4383] or yhfW [b3380].
- H2O + Alpha-D-Ribose 5-phosphate → Phosphate + D-Ribose in the cytosol. Ribose 5-phosphate phosphatase, encoded by ybiV [b0822].
- Adenosine + H2O → Adenine + D-Ribose in the cytosol. Adenosine hydrolase (EC 3.2.2.8, 3.2.2.7, 3.2.2.1), encoded by rihC [b0030].
- 2,3-Dioxo-L-gulonate + H+ + Nicotinamide adenine dinucleotide - reduced → 3-Dehydro-L-gulonate + Nicotinamide adenine dinucleotide in the cytosol. 2,3 dioxo-L-gulonate reductase (EC 1.1.1.130), encoded by yiaK [b3575].
- 3-Dehydro-L-gulonate + ATP → 3-keto-L-gulonate-6-phosphate + ADP + H+ in the cytosol. 3-keto-L-gulonate kinase (EC 2.7.1.53), encoded by lyxK [b3580].
- 2,5-diketo-D-gluconate + H+ + Nicotinamide adenine dinucleotide phosphate - reduced → 2-Dehydro-L-gulonate + Nicotinamide adenine dinucleotide phosphate in the cytosol. 2,5-diketo-D-gluconate reductase, encoded by dkgA [b3012] or dkgB [b0207].
- 2-Dehydro-L-gulonate + H+ + Nicotinamide adenine dinucleotide - reduced → L-Idonate + Nicotinamide adenine dinucleotide in the cytosol. 2-dehydro-L-gulonate reductase (NADH), encoded by ghrB [b3553].
- 5-Dehydro-D-gluconate + H+ + Nicotinamide adenine dinucleotide - reduced ⇌ L-Idonate + Nicotinamide adenine dinucleotide in the cytosol. L-idonate 5-dehydrogenase (EC 1.1.1.264, 1.1.1.366), encoded by idnD [b4267].
- 2-Dehydro-L-gulonate + H+ + Nicotinamide adenine dinucleotide phosphate - reduced → L-Idonate + Nicotinamide adenine dinucleotide phosphate in the cytosol. 2-dehydro-L-gulonate reductase (NADPH), encoded by ghrB [b3553].
- 2,5-diketo-D-gluconate + H+ + Nicotinamide adenine dinucleotide - reduced → 5-Dehydro-D-gluconate + Nicotinamide adenine dinucleotide in the cytosol. 2,5-diketo-D-gluconate reductase (NADH), encoded by ghrB [b3553].
- 5-Dehydro-D-gluconate + H+ + Nicotinamide adenine dinucleotide phosphate - reduced → L-Idonate + Nicotinamide adenine dinucleotide phosphate in the cytosol. L-indonate 5-dehydrogenase (NADP) (EC 1.1.1.264), encoded by idnD [b4267].
- 2,5-diketo-D-gluconate + H+ + Nicotinamide adenine dinucleotide phosphate - reduced → 5-Dehydro-D-gluconate + Nicotinamide adenine dinucleotide phosphate in the cytosol. 2,5-diketo-D-gluconate reductase (NADPH) (EC 1.1.1.215), encoded by ghrB [b3553].
- L-Fucose ⇌ L-fuculose in the cytosol. L-fucose isomerase (EC 5.3.1.3), encoded by fucI [b2802].
- ATP + L-fuculose → ADP + L-Fuculose 1-phosphate + H+ in the cytosol. L-fuculokinase (EC 2.7.1.51), encoded by fucK [b2803].
- H2O + Sucrose 6-phosphate → D-Fructose + D-Glucose 6-phosphate in the cytosol. Beta-fructofuranosidase (EC 3.2.1.26), no gene assigned.
- ATP + D-Fructose 1-phosphate → ADP + D-Fructose 1,6-bisphosphate + H+ in the cytosol. Fructose-1-phosphate kinase (EC 2.7.1.56), encoded by fruK [b2168].
- Psicoselysine ⇌ Fructoselysine in the cytosol. Fructoselysine 3-epimerase, encoded by frlC [b4474].
- ATP + Fructoselysine → ADP + Fructoselysine Phosphate + H+ in the cytosol. Fructoselysine Kinase, encoded by frlD [b3374].
- D-Galactarate → 5-Dehydro-4-deoxy-D-glucarate + H2O in the cytosol. Galactarate dehydratase (EC 4.2.1.42), encoded by garD [b3128].
- 5-Dehydro-4-deoxy-D-glucarate → 2-Hydroxy-3-oxopropanoate + Pyruvate in the cytosol. 5-dehydro-4-deoxyglucarate aldolase (EC 4.1.2.20), encoded by garL [b3126].
- Hydroxypyruvate ⇌ 2-Hydroxy-3-oxopropanoate in the cytosol. Hydroxypyruvate isomerase (EC 5.3.1.22), encoded by hyi [b0508].
- 2-Hydroxy-3-oxopropanoate + H+ + Nicotinamide adenine dinucleotide - reduced ⇌ (R)-Glycerate + Nicotinamide adenine dinucleotide in the cytosol. Tartronate semialdehyde reductase (EC 1.1.1.60), encoded by garR [b3125] or glxR [b0509].
- L-Galactonate + Nicotinamide adenine dinucleotide → H+ + Nicotinamide adenine dinucleotide - reduced + D-Tagaturonate in the cytosol. L-galactonate oxidoreductase (EC 1.1.1.), encoded by lgoD [b4358].
- D-Galacturonate ⇌ D-Tagaturonate in the cytosol. Glucuronate isomerase (D-galacturonate) (EC 5.3.1.12), encoded by uxaC [b3092].
- D-Altronate + Nicotinamide adenine dinucleotide ⇌ H+ + Nicotinamide adenine dinucleotide - reduced + D-Tagaturonate in the cytosol. Tagaturonate reductase (EC 1.1.1.58), encoded by uxaB [b1521].
- D-Galactonate → 2-Dehydro-3-deoxy-D-galactonate + H2O in the cytosol. Galactonate dehydratase (EC 4.2.1.140, 4.2.1.6), encoded by dgoD [b4478].
- 2-Dehydro-3-deoxy-D-galactonate + ATP → 2-Dehydro-3-deoxy-D-galactonate 6-phosphate + ADP + H+ in the cytosol. 2-dehydro-3-deoxygalactonokinase (EC 2.7.1.58, 2.7.1.178), encoded by dgoK [b3693].
- Glycerol 2-phosphate + H2O → Glycerol + Phosphate in the periplasm. Glycerol 2-phosphate phosphatase (periplasmic) (EC 3.1.3.19), encoded by aphA [b4055].
- Beta D-Galactose → D-Galactose in the periplasm. Aldose-1-epimerase (EC 5.1.3.3), encoded by galM [b0756].
- H2O + Melibiose → D-Galactose + D-Glucose in the cytosol. A-galactosidase (melibiose) (EC 3.2.1.22), encoded by melA [b4119].
- ATP + D-Galactose ⇌ ADP + Alpha-D-Galactose 1-phosphate + H+ in the cytosol. Galactokinase (EC 2.7.1.6), encoded by wcaK [b2045] or galK [b0757].
- Galactitol 1-phosphate + Nicotinamide adenine dinucleotide ⇌ H+ + Nicotinamide adenine dinucleotide - reduced + D-Tagatose 6-phosphate in the cytosol. Galactitol-1-phosphate dehydrogenase (EC 1.1.1.251), encoded by gatD [b2091].
- ATP + D-Tagatose 6-phosphate → ADP + H+ + D-Tagatose 1,6-biphosphate in the cytosol. Phosphofructokinase (EC 2.7.1.11, 2.7.1.144, 2.7.1.56), encoded by pfkA [b3916].
- D-Glucarate → 5-Dehydro-4-deoxy-D-glucarate + H2O in the cytosol. Glucarate dehydratase (EC 4.2.1.40), encoded by gudD [b2787] or gudX [b2788].
- D-Glucuronate ⇌ D-Fructuronate in the cytosol. Glucuronate isomerase (D-glucuronate) (EC 5.3.1.12), encoded by uxaC [b3092].
- D-Mannonate + Nicotinamide adenine dinucleotide ⇌ D-Fructuronate + H+ + Nicotinamide adenine dinucleotide - reduced in the cytosol. Mannonate oxidoreductase (EC 1.1.1.57), encoded by uxuB [b4323].
- H+ + Hydroxypyruvate + Nicotinamide adenine dinucleotide - reduced → (R)-Glycerate + Nicotinamide adenine dinucleotide in the cytosol. Hydroxypyruvate reductase (NADH) (EC 1.1.1.26, 1.1.1.29, 1.1.1.81), encoded by ghrA [b1033] or ghrB [b3553].
- H+ + Hydroxypyruvate + Nicotinamide adenine dinucleotide phosphate - reduced → (R)-Glycerate + Nicotinamide adenine dinucleotide phosphate in the cytosol. Hydroxypyruvate reductase (NADPH) (EC 1.1.1.79, 1.1.1.81), encoded by ghrB [b3553] or ghrA [b1033].
- Acetyl-CoA + Hexanoate (n-C6:0) → Acetate + Hexanoyl-CoA (n-C6:0CoA) in the cytosol. Acetyl-CoA:hexanoate-CoA transferase (EC 2.8.3.8), encoded by atoA [b2222] and atoD [b2221].
- H2O + Lactose → D-Galactose + D-Glucose in the cytosol. B-galactosidase (EC 3.2.1.23, 3.2.1.108), encoded by lacZ [b0344].
- H2O + Lactose → D-Galactose + D-Glucose in the periplasm. B-galactosidase (EC 3.2.1.23, 3.2.1.108), encoded by bglX [b2132].
- D-Mannonate → 2-Dehydro-3-deoxy-D-gluconate + H2O in the cytosol. D-mannonate hydrolyase (EC 4.2.1.8), encoded by uxuA [b4322].
- 2-Oxobutanoate + Coenzyme A → Formate + Propanoyl-CoA in the cytosol. 2-Oxobutanoate formate lyase (EC 2.3.1.54), encoded by (tdcE [b3114] and pflA [b0902]) or (grcA [b2579] and (pflB [b0903] and pflA [b0902])) or (pflB [b0903] and pflA [b0902]).
- L-Lyxose → L-Xylulose in the cytosol. Lyxose isomerase (EC 5.3.1.-), encoded by rhaA [b3903].
- ATP + L-Xylulose → ADP + H+ + L-Xylulose 5-phosphate in the cytosol. L-xylulokinase (EC 2.7.1.53), encoded by araB [b0063] or lyxK [b3580].
- D-Malate + Nicotinamide adenine dinucleotide → CO2 + Nicotinamide adenine dinucleotide - reduced + Pyruvate in the cytosol. Malate decarboxylating oxidoreductase (decarboxylating) (EC 1.1.1.83), encoded by dmlA [b1800].
- 2-Phosphoglycolate + H2O → Glycolate + Phosphate in the cytosol. Phosphoglycolate phosphatase (EC 3.1.3.18), encoded by gph [b3385].
- Glycolate + Ubiquinone-8 → Glyoxylate + Ubiquinol-8 in the cytosol. Glycolate oxidase, encoded by glcF [b4467] and glcD [b2979] and glcE [b4468].
- Glycolate + Menaquinone 8 → Glyoxylate + Menaquinol 8 in the cytosol. Glycolate oxidase, encoded by glcE [b4468] and glcF [b4467] and glcD [b2979].
- 2-Demethylmenaquinone 8 + Glycolate → 2-Demethylmenaquinol 8 + Glyoxylate in the cytosol. Glycolate oxidase, encoded by glcE [b4468] and glcD [b2979] and glcF [b4467].
- D-Mannose 1-phosphate ⇌ D-Mannose 6-phosphate in the cytosol. Phosphomannomutase (EC 5.4.2.8), encoded by cpsG [b2048].
- H2O + D-Mannose 6-phosphate → D-Mannose + Phosphate in the cytosol. Mannose 6-phosphate phosphatase, encoded by ybiV [b0822].
- ATP + D-Mannose → ADP + H+ + D-Mannose 6-phosphate in the cytosol. Hexokinase (D-mannose:ATP) (EC 2.7.1.1, 2.7.1.7), no gene assigned.
- 6 H2O + Myo-Inositol hexakisphosphate → Myo-Inositol + 6 Phosphate in the periplasm. Phytase (periplasm), encoded by appA [b0980].
- 2-Deoxy-D-ribose 1-phosphate ⇌ 2-Deoxy-D-ribose 5-phosphate in the cytosol. Phosphopentomutase 2 (deoxyribose) (EC 5.4.2.7), encoded by deoB [b4383].
- 2-Deoxy-D-ribose 5-phosphate → Acetaldehyde + Glyceraldehyde 3-phosphate in the cytosol. Deoxyribose-phosphate aldolase (EC 4.1.2.4), encoded by deoC [b4381].
- H+ + Nicotinamide adenine dinucleotide - reduced + O2 + Phenylpropanoate → Cis-3-(3-carboxyethyl)-3,5-cyclohexadiene-1,2-diol + Nicotinamide adenine dinucleotide in the cytosol. Phenylpropanoate Dioxygenase (EC 1.14.12.19), encoded by hcaC [b2540] and hcaD [b2542] and hcaE [b2538] and hcaF [b2539].
- Cis-3-(3-carboxyethyl)-3,5-cyclohexadiene-1,2-diol + Nicotinamide adenine dinucleotide → 3-(2,3-Dihydroxyphenyl)propanoate + H+ + Nicotinamide adenine dinucleotide - reduced in the cytosol. 2,3-dihydroxyphenylpropionate dehydrogenase (EC 1.3.1.87), encoded by hcaB [b2541].
- H2O + 2(alpha-D-Mannosyl-6-phosphate)-D-glycerate → (R)-Glycerate + D-Mannose 6-phosphate in the cytosol. 2-O-alpha-mannosyl-6-phosphate-D-glycerate hydrolase (EC 3.2.1.170), encoded by mngB [b0732].
- ATP + Alpha-D-Ribose 1-phosphate → ADP + H+ + D-Ribose 1,5-bisphosphate in the cytosol. Ribose 1-phosphokinase, no gene assigned.
- ATP + D-Ribose 1,5-bisphosphate → ADP + 5-Phospho-alpha-D-ribose 1-diphosphate in the cytosol. Ribose-1,5-bisphosphokinase (EC 2.7.4.23), encoded by phnN [b4094].
- H2O + Alpha-D-Ribose 5-phosphate → Phosphate + D-Ribose in the periplasm. Ribose 5-phosphate phosphatase, encoded by aphA [b4055].
- L-Rhamnose ⇌ L-Rhamnulose in the cytosol. L-rhamnose isomerase (EC 5.3.1.14), encoded by rhaA [b3903].
- ATP + L-Rhamnulose → ADP + H+ + L-Rhamnulose 1-phosphate in the cytosol. Rhamnulokinase (EC 2.7.1.5), encoded by rhaB [b3904].
- H2O + Trehalose → 2 D-Glucose in the periplasm. Alpha,alpha-trehalase (periplasm) (EC 3.2.1.28), encoded by treA [b1197].
- L-tartrate → H2O + Oxaloacetate in the cytosol. L(+)-tartrate dehydratase (EC 4.2.1.32), encoded by ttdB [b3062] and ttdA [b3061].
- H2O + UDP-N-acetyl-D-galactosamine → N-Acetyl-D-galactosamine 1-phosphate + 2 H+ + UMP in the periplasm. UDP-N-acetyl-D-galactosamine pyrophosphohydrolase (periplasm) (EC 3.6.1.45), encoded by ushA [b0480].
- N-Acetyl-D-galactosamine 1-phosphate + H2O → N-Acetyl-D-galactosamine + Phosphate in the periplasm. N-acetyl-D-galactosamine 1-phosphatase (periplasm) (EC 3.1.3.10), no gene assigned.
- H2O + UDP-N-acetyl-D-glucosamine → N-Acetyl-D-glucosamine 1-phosphate + 2 H+ + UMP in the periplasm. UDP-N-acetyl-D-glucosamine pyrophosphohydrolase (periplasm) (EC 3.6.1.45), encoded by ushA [b0480].
- N-Acetyl-D-glucosamine 1-phosphate + H2O → N-Acetyl-D-glucosamine + Phosphate in the periplasm. N-acetyl-D-glucosamine 1-phosphatase (periplasm) (EC 3.1.3.10), no gene assigned.
- 2-Oxoglutarate + O2 + Taurine → Aminoacetaldehyde + CO2 + H+ + Sulfite + Succinate in the cytosol. Taurine dioxygenase (EC 1.14.11.17), encoded by tauD [b0368].
- H2O + Uridine → D-Ribose + Uracil in the cytosol. Uridine hydrolase (EC 3.2.2.3), encoded by rihC [b0030] or rihB [b2162] or rihA [b0651].
- H2O + UDPgalactose → Alpha-D-Galactose 1-phosphate + 2 H+ + UMP in the periplasm. UDPgalactose pyrophosphohydrolase (EC 3.6.1.45), encoded by ushA [b0480].
- Alpha-D-Galactose 1-phosphate + H2O → D-Galactose + Phosphate in the periplasm. D-galactose 1-phosphatase (EC 3.1.3.94), encoded by agp [b1002].
- H2O + UDPglucose → D-Glucose 1-phosphate + 2 H+ + UMP in the periplasm. UDPglucose pyrophosphohydrolase (EC 3.6.1.8, 3.6.1.45, 3.6.1.9), encoded by ushA [b0480].
- H2O + UDP-D-glucuronate → D-Glucuronate 1-phosphate + 2 H+ + UMP in the periplasm. UDP-D-glucuronate pyrophosphohydrolase (periplasm), encoded by ushA [b0480].
- D-Glucuronate 1-phosphate + H2O → D-Glucuronate + Phosphate in the periplasm. Glucuronate 1-phosphate phosphatase (periplasm), no gene assigned.
- D-Xylose ⇌ D-Xylulose in the cytosol. Xylose isomerase (EC 5.3.1.5), encoded by xylA [b3565].
- ATP + D-Xylulose → ADP + H+ + D-Xylulose 5-phosphate in the cytosol. Xylulokinase (EC 2.7.1.17), encoded by xylB [b3564] or araB [b0063].
- Gamma-glutamyl-gamma-butyraldehyde + H2O + Nicotinamide adenine dinucleotide phosphate ⇌ Gamma-glutamyl-gamma aminobutyric acid + 2 H+ + Nicotinamide adenine dinucleotide phosphate - reduced in the cytosol. Gamma-glutamyl-gamma aminobutyric acid dehydrogenase (EC 1.2.1.-), encoded by puuC [b1300].
- Gamma-glutamyl-gamma aminobutyric acid + H2O → 4-Aminobutanoate + L-Glutamate in the cytosol. Gamma-glutamyl-gamma-aminobutyric acid hydrolase (EC 3.5.1.94), encoded by puuD [b1298].
- ATP + L-Glutamate + Putrescine → ADP + Gamma-glutamyl-putrescine + H+ + Phosphate in the cytosol. Gamma glutamyl putrescine synthase (EC 6.3.1.11), encoded by puuA [b1297].
- Gamma-glutamyl-putrescine + H2O + O2 → Gamma-glutamyl-gamma-butyraldehyde + Hydrogen peroxide + Ammonium in the cytosol. Gamma glutamyl putrescine oxidase, encoded by puuB [b1301].

Subsystem: Alternate Carbon Metabolism